Pathway figure: Anti-metastatic mechanisms of herbal medicine in gastric cancer: When it comes to ROS, it has double-edged aspects in anti-tumor efficacy and mechanisms
Paper: Recent Advances in Anti-Metastatic Approaches of Herbal Medicines in 5 Major Cancers: From Traditional Medicine to Modern Drug Discovery. Jinkyung Park, et al. Antioxidants (Basel). 2021 Apr;10(4):527. PMC8065873, F3
Text mining of the figure suggests these Homo sapiens genes: ZEB1, CDH2, CDH1, MPO, CDC42, GPX4, CCND1

Caption: Schematic diagram of anti-metastatic mechanisms of herbal medicine in gastric cancer: When it comes to ROS, it has double-edged aspects in anti-tumor efficacy and mechanisms. Therefore, there are also two opposite ways that natural antioxidants utilize ROS as part of anti-metastatic process. First of all, ROS is predominantly generated by NOX as an early response to phagocytosis-mediated microbicidal activity of neutrophils. There exists a complicated enzymatic cascade of NOX, protein-arginine deiminase 4 (PAD4), neutrophil elastase (NE) and MPO which plays a crucial role in triggering sequential generation of neutrophil extracellular traps formation (NETosis) for circulating tumor cells and metastasis. Natural antioxidants might be applied as an effective antitumor agent in preventing early phase of NETs as a result of ROS. In contrast, herbal medicine can promote ferroptosis by maximizing ROS. Abbreviated expressions of glutathione peroxidase 4 (GPx4) and cystine/glutamate antiporter (xCT), inducing the ROS accumulation in human gastric cancer (HGC) cells 27, finally aggravate the ferroptosis of cancer cells. Furthermore, herbal medicine can inactivate the metastasis related process. TGF-β activates the Smad signaling pathway, which shares a common EMT pathway. SDF-1 and FN proteins are key factors in pre-metastatic niche formation in the lung, which lead to Cdc42 and Rac-1 expression. Besides, herbal medicines stimulate cancer cell apoptosis related processes. For instance, PI3K/AKT/NF-κB signaling pathway is related to potential mechanisms for proliferation and apoptosis. Executive caspase-3, which is activated by up-regulated Bax or down-regulated Bcl-2, can also induce apoptosis. Abbreviation: ACP, Actinidia chinensis Planch; BBD, Babao Dan; DKT, Daikenchuto; JPBS, Jianpi Bushen; mJPYZ, modified Jian-pi-yang-zheng; JLC, Jinlong Capsule; XTHW, Xiao Tan He Wei; XTSJ, Xiaotan Sanjie; ZYHT, ZiYinHuaTan.
